# Vangl2-Dvl2 complex

Organism: Mus musculus
Source: CORUM
Cell line: E13.5 mouse embryos
Purification: anti tag coimmunoprecipitation; pull down; two hybrid
Reference: PMID 15456783

Subunits (2):
- Dvl2 (dishevelled segment polarity protein 2): Segment polarity protein dishevelled homolog DVL-2
- Vangl2 (VANGL planar cell polarity 2): Vang-like protein 2

Functions: plasma membrane
